MNXR199198: reaction in the MetaNetX namespace

Reaction: 3-O-{beta-D-Xyl-(1->3)-[beta-D-Gal-(1->2)]-beta-D-GlcA}-quillate (MNXM1413213) = 3-O-{beta-D-Xyl-(1->3)-[beta-D-Gal-(1->2)]-beta-D-GlcA}-quillaic acid beta-D-Fuc ester (MNXM1413219)
Not balanced or not checked.

The same reaction in each source database:
- KEGG R13155: Quillaic acid 3-O-beta-D-xylosyl-1,3-(beta-D-galactosyl-1,2)-beta-D-glucuronide <=> Quillaic acid 3-O-beta-D-xylosyl-1,3-(beta-D-galactosyl-1,2)-beta-D-glucuronide-28-O-beta-D-fucoside
